regulation of target gene expression by NF-kB ( IL-1 signaling pathway (through NF-kappaB) )

Organism: Homo sapiens
Source: INOH (Pathway Commons 12) IEV_0000783

PMID: 12217523, 12620219

Steps in order:

(1) Binding
Equation: c-JUN_p {phosphorylated at 73, phosphorylated at 63} + NFkB (p65:p50) + target gene {form 1} → c-jun:target gene complex {form 1} + NFkB:cytokine gene complex
Compartment: nucleus
Where:
  c-JUN_p: any of JUN
  NFkB (p65:p50) = complex of p65, p50
  p65: any of RELA
  p50: any of NFKB1
  target gene {form 1} = complex of NF-kappaB binding sequence (IGS_0000010) (DNA), coding region (IMR_0100839) (DNA), TRE/AP-1 element (IGS_0000011) (DNA)
  c-jun:target gene complex {form 1} = complex of target gene {form 1}, c-JUN_p {phosphorylated at 73, phosphorylated at 63}
  NFkB:cytokine gene complex = complex of target gene {form 1}, NFkB (p65:p50)
PMID: 14665666, 12217523, 12620219, 9069263
Follows, from another pathway: NF-kB signaling ( IL-1 signaling pathway (through NF-kappaB) )
Followed by: step 2

(2) Transcription
Template: coding region (IMR_0100839) (DNA)
Product: transcript (IGS_0000037) (RNA)
Compartment: nucleus
PMID: 14665666, 12217523, 12620219

Genes (7): IGS_0000010, IGS_0000011, IGS_0000037, IMR_0100839, JUN, NFKB1, RELA